Candidate Homo sapiens genes, from OCR of the figure and alias matching: PI3, PIKFYVE, FIG4, PTEN, DGKE, CDS2, PC, MT-CO2, MT-CO1, C2, LPA, ALOX5, SCD, FASN, ACLY

Caption: Schematic overview of the pathways involved in the synthesis and metabolism of fatty acids (FA), eicosanoids, phosphatidylinositol (PI) and phosphoinositides.13,16,21,27,70 Glucose-derived citrate is converted to acetyl-CoA by ATP citrate lyase (ACLY) and further carboxylated to malonyl-CoA by acetyl-CoA carboxylase (ACC). Repeated condensation of acetyl-CoA and malonyl-CoA by fatty acid synthase (FASN) generates palmitic acid, a fully saturated C16 FA. Introduction of a double bond at the Δ9 position by stearoyl-CoA desaturase (SCD) produces monounsaturated FAs (MUFA), which can subsequently undergo elongation and further desaturation to yield FAs with diverse chain lengths and saturation states. Some essential FAs need to be provided from dietary sources and cannot be synthesized by human cells. Arachidonic acid (AA) is converted into prostaglandins and leukotrienes through prostaglandin-endoperoxide synthase (COX) and arachidonate lipoxygenase (ALOX) pathways, respectively. Differentially saturated FAs are incorporated into glycerol 3-phosphate (G3P) via the Kennedy pathway, where sequential acylation by G3P acyltransferase (GPAT) and lysophosphatic acid acyltransferase (LPAAT/AGPAT) generates lysophosphatidic acid (LPA) and phosphatidic acid (PA). PA can be further converted to diacylglycerol (DAG) by phosphatic acid phosphatase (PAP) and to triacylglycerol (TAG) by diacylglycerol O-acyltransferase (DGAT). De novo synthesis of phosphatidylinositol (PI) proceeds through conversion of PA to cytidine diphosphate DAG (CDP-DAG) by CDP-DAG synthases (CDS1/2), followed by addition of myo-inositol by PI synthase (PIS). In the Lands cycle, PI is deacylated to lysophosphatidylinositol (LPI) by members of the phospholipase A (PLA) family, with PLA1 hydrolyzing the sn-1 position and PLA2 the sn-2 position. Acetylation of LPI is mediated by lysophosphatidylinositol acyl transferase (LPIAT1/MBOAT7), which preferentially incorporates arachidonic acid at the sn-2 position, and by lysocardiolipin acyltransferase 1 (LYCAT1/LCLAT1), which transfers 18 : 0 to the sn-1 position. The de novo synthesis and interconversion of phosphoinositides is described in detail by Barneda et al.,21 Tolias et al.,70 and Posor et al.16 The most relevant step in the context of this review is the PIP2/PI[3,4,5]P3 interconversion by phosphoinositide 3-kinase (PI3K), phosphatase and tensin homolog (PTEN), Src homology 2 (SH2) domain containing inositol polyphosphate 5-phosphatase 1 (SHIP1) that is influencing AKT activity in cancer. Additional abbreviations: AGPAT, 1-acylglycerol 3-phosphate O-acyltransferase; COX1/2, cyclooxygenase 1/2; DGAT, diacylglycerol O-acyltransferase; DGKε, diacylglycerin kinase ε; ELOVL, fatty acid elongase; FADS, fatty acid desaturase; FIG4, FIG4 phosphoinositide 5-phosphatase; FLAP, lipoxygenase activating protein; INPP4, inositol-polyphosphate 4-phosphatase; INPP5, inositol-polyphosphate 5-phosphatase; MBOAT7, membrane-bound O-acyltransferase domain-containing protein 7; MTM, myotubularin; PI4K, phosphoinositide 4-kinase; PI4P5K, phosphatidylinositol 4-phosphate 5-kinase; PLC, phospholipase C
Paper: Decoding protein-phospholipid interaction networks in cancer: the role of acyl-chain remodeling. Berit Blume, et al. RSC Chem Biol. 2026 Apr 23;7(6). PMC13140690, F2
Pathway figure: Decoding protein-phospholipid interaction networks in cancer: the role of acyl-chain remodeling
